isoeugenol synthase
EC 1.1.1.319
Class: Oxidoreductases > Acting on the CH-OH group of donors > With NAD+ or NADP+ as acceptor
Systematic name: eugenol:NADP+ oxidoreductase (coniferyl acetate reducing)
Also called: IGS1; t-anol/isoeugenol synthase 1

Reaction:
isoeugenol + acetate + NADP+ = coniferyl acetate + NADPH + H+

Reactions in KEGG:
Coumaryl acetate + NADPH + H+ <=> Isochavicol + Acetate + NADP+ (R10289)
Isoeugenol + Acetate + NADP+ <=> Coniferyl acetate + NADPH + H+ (R09931)

Substrates:
isoeugenol; acetate; NADP+

Products:
coniferyl acetate; NADPH; H+

Pathways:
Phenylpropanoid biosynthesis (map00940)
Biosynthesis of secondary metabolites (map01110)

Comment:
The enzyme acts in the opposite direction. In Ocimum basilicum (sweet basil), Clarkia breweri and Petunia hybrida only isoeugenol is formed [1,2]. However in Pimpinella anisum (anise) only anol is formed in vivo, although the cloned enzyme does produce isoeugenol [3].

Orthologs:
isoeugenol synthase (IGS1, K17056)

History:
EC 1.1.1.319 created 2012

References:
Koeduka T et al. Eugenol and isoeugenol, characteristic aromatic constituents of spices, are biosynthesized via reduction of a coniferyl alcohol ester. Proc Natl Acad Sci U S A 103:10128-33 (2006) PMID:16782809
Koeduka T et al. The multiple phenylpropene synthases in both Clarkia breweri and Petunia hybrida  represent two distinct protein lineages. Plant J 54:362-74 (2008) PMID:18208524
Koeduka T et al. Biosynthesis of t-anethole in anise: characterization of t-anol/isoeugenol synthase and an O-methyltransferase specific for a C7-C8 propenyl side chain. Plant Physiol 149:384-94 (2009) PMID:18987218
